Reaction: ADPribose 2'-phosphate + H(+) + nicotinamide = NADP(+) + H2O
Mass and charge balanced.

The same reaction in each source database:
- ModelSEED: H2O + NADP = H+ + Nicotinamide + ADPribose 2'-phosphate

Names: NADP+ glycohydrolase; R00119; NAD(+) glycohydrolase; ADP-ribosyl cyclase/cyclic ADP-ribose hydrolase
EC numbers: 3.2.2.5 (NAD(+) glycohydrolase); 3.2.2.6 (ADP-ribosyl cyclase/cyclic ADP-ribose hydrolase)
Source identifiers: ModelSEED rxn00089
MetaNetX MNXR151436
